# Hepatocyte nuclear factor-4-α
Class: nuclear hormone receptor
Family: 2A. Hepatocyte nuclear factor-4 receptors
Genes: human HNF4A; mouse Hnf4a; rat Hnf4a

Ligands:
1. Endogenous: linoleic acid (agonist, full agonist, selective; human; PMID 19440305)
2. Approved drug: alverine (agonist; human; PMID 23675775)
3. Approved drug: benfluorex (agonist; human; PMID 23675775)
4. HNF4α inhibitor (agonist, selective; pEC50 8.2; human)
5. BI6015 (antagonist, selective; human; PMID 22840769)